Fatty acid oxidation in Homo sapiens
Subsystem of RECON1, a genome-scale metabolic model of Homo sapiens. It holds 29 reactions and 5 genes.

reaction | equation | compartment | EC | gene rule | PMID
Beta oxidation of long chain fatty acid | CoA + 4,8 dimethylnonanoyl-CoA + H2O + NAD+ → Acetyl-CoA + 2,6 dimethylheptanoyl-CoA + H+ + NADH | mitochondria | - | ACADM | -
Beta oxidation of long chain fatty acid | 6 CoA + 6 FAD + 6 H2O + 6 NAD+ + Tetradecanoyl-CoA (n-C14:0CoA) → 7 Acetyl-CoA + 6 FADH2 + 6 H+ + 6 NADH | mitochondria | - | ACADS or ACADM | -
Beta oxidation of long chain fatty acid (odd chain) | 6 CoA + 6 FAD + 6 H2O + 6 NAD+ + Pentadecanoyl Coenzyme A → 6 Acetyl-CoA + 6 FADH2 + 6 H+ + 6 NADH + Propanoyl-CoA | mitochondria | - | ACADS or ACADM | -
Beta oxidation  fatty acid | 4 CoA + 3 FAD + 4 H2O + Hexadecenoyl-CoA (n-C16:1CoA) + 4 NAD+ → 4 Acetyl-CoA + 3 FADH2 + 4 H+ + 4 NADH + Octanoyl-CoA (n-C8:0CoA) | mitochondria | - | ACADM or ACADS | -
Beta oxidation of med/long chain fatty acid | 3 CoA + 3 FAD + 3 H2O + 3 NAD+ + Octanoyl-CoA (n-C8:0CoA) → 4 Acetyl-CoA + 3 FADH2 + 3 H+ + 3 NADH | mitochondria | - | ACADM or ACADS | -
Beta oxidation of long chain fatty acid (odd chain) | 7 CoA + 7 FAD + 7 H2O + Heptadecanoyl coa + 7 NAD+ → 7 Acetyl-CoA + 7 FADH2 + 7 H+ + 7 NADH + Propanoyl-CoA | mitochondria | - | ACADM | -
Beta oxidation  fatty acid | 5 CoA + 4 FAD + 5 H2O + 5 NAD+ + Trans-Octadec-2-enoyl-CoA → 5 Acetyl-CoA + 4 FADH2 + 5 H+ + 5 NADH + Octanoyl-CoA (n-C8:0CoA) | mitochondria | - | ACADM or ACADS | -
Beta oxidation  fatty acid | 5 CoA + 4 FAD + 5 H2O + 5 NAD+ + Vaccenyl coenzyme A → 5 Acetyl-CoA + 4 FADH2 + 5 H+ + 5 NADH + Octanoyl-CoA (n-C8:0CoA) | mitochondria | - | ACADS or ACADM | -
Beta oxidation  fatty acid | 5 CoA + 4 FAD + 5 H2O + 5 NAD+ + Octadecenoyl-CoA (n-C18:1CoA) → 5 Acetyl-CoA + 4 FADH2 + 5 H+ + 5 NADH + Octanoyl-CoA (n-C8:0CoA) | mitochondria | - | ACADM or ACADS | -
Beta oxidation of fatty acid | 5 CoA + 3 FAD + 5 H2O + Linoleic coenzyme A + 5 NAD+ → 5 Acetyl-CoA + 3 FADH2 + 5 H+ + 5 NADH + Octanoyl-CoA (n-C8:0CoA) | mitochondria | - | ACADS or ACADM | -
Beta oxidation of fatty acid | 5 CoA + 3 FAD + 5 H2O + Linoelaidyl coenzyme A + 5 NAD+ → 5 Acetyl-CoA + 3 FADH2 + 5 H+ + 5 NADH + Octanoyl-CoA (n-C8:0CoA) | mitochondria | - | ACADS or ACADM | -
Beta oxidation of fatty acid | 5 CoA + 2 FAD + 5 H2O + Alpha-Linolenoyl-CoA + 5 NAD+ → 5 Acetyl-CoA + 2 FADH2 + 5 H+ + 5 NADH + Octanoyl-CoA (n-C8:0CoA) | mitochondria | - | ACADS or ACADM | -
Beta oxidation of long chain fatty acid | Arachidyl coenzyme A + CoA + FAD + H2O + NAD+ → Acetyl-CoA + FADH2 + H+ + NADH + Stearoyl-CoA (n-C18:0CoA) | mitochondria | - | ACADS or ACADM | -
Beta oxidation of long chain fatty acid | CoA + FAD + H2O + NAD+ + Stearoyl-CoA (n-C18:0CoA) → Acetyl-CoA + FADH2 + H+ + NADH + Palmitoyl-CoA (n-C16:0CoA) | mitochondria | - | ACADS or ACADM or ACADS or ACADM | -
Beta oxidation of long chain fatty acid | 7 CoA + 7 FAD + 7 H2O + 7 NAD+ + Palmitoyl-CoA (n-C16:0CoA) → 8 Acetyl-CoA + 7 FADH2 + 7 H+ + 7 NADH | mitochondria | - | ACADM or ACADS | -
Beta oxidation of long chain fatty acid | 4 CoA + 4 FAD + 4 H2O + 4 NAD+ + Palmitoyl-CoA (n-C16:0CoA) → 4 Acetyl-CoA + 4 FADH2 + 4 H+ + 4 NADH + Octanoyl-CoA (n-C8:0CoA) | mitochondria | - | ACADM or ACADS | -
Beta oxidation of fatty acid | CoA + Dihomo-gamma-linolenyl coenzyme A + FAD + H2O + NAD+ → Acetyl-CoA + FADH2 + H+ + Gamma-linolenoyl-CoA + NADH | mitochondria | - | ACADS or ACADM | -
Beta oxidation of fatty acid | 5 CoA + 5 H2O + Gamma-linolenoyl-CoA + 5 NAD+ + 2 O2 → 5 Acetyl-CoA + 2 Hydrogen peroxide + 5 H+ + 5 NADH + Octanoyl-CoA (n-C8:0CoA) | mitochondria | - | ACADM or ACADS | -
Beta oxidation  fatty acid | CoA + Eicosatetranoyl coenzyme A + FAD + H2O + NAD+ → Acetyl-CoA + FADH2 + H+ + NADH + Stearidonyl coenzyme A | mitochondria | - | ACADM or ACADS | -
Beta oxidation of fatty acid | 5 CoA + FAD + 5 H2O + 5 NAD+ + Stearidonyl coenzyme A → 5 Acetyl-CoA + FADH2 + 5 H+ + 5 NADH + Octanoyl-CoA (n-C8:0CoA) | mitochondria | - | ACADM or ACADS | -
Beta oxidation of long chain fatty acid | Adrenyl coenzyme A + CoA + FAD + H2O + NAD+ → Acetyl-CoA + C20:4-CoA + FADH2 + H+ + NADH | mitochondria | - | ACADS or ACADM | -
Beta oxidation of long chain fatty acid | C20:4-CoA + 9 CoA + 5 FAD + 9 H2O + 9 NAD+ → 10 Acetyl-CoA + 5 FADH2 + 9 H+ + 9 NADH | mitochondria | - | ACADS or ACADM or ACADM or ACADS | -
Beta oxidation of fatty acid | 2 CoA + Docosa-4,7,10,13,16-pentaenoyl coenzyme A + 2 H2O + 2 NAD+ → 2 Acetyl-CoA + 2 H+ + Gamma-linolenoyl-CoA + 2 NADH | mitochondria | - | ACADM or ACADS | -
Beta oxidation of long chain fatty acid | CoA + Docosa-4,7,10,13,16-pentaenoyl coenzyme A + H2O + NAD+ + O2 → Acetyl-CoA + Hydrogen peroxide + H+ + NADH + Timnodonyl coenzyme A | mitochondria | - | ACADS or ACADM | -
Beta oxidation of fatty acid | CoA + H2O + NAD+ + Timnodonyl coenzyme A → Acetyl-CoA + H+ + NADH + Stearidonyl coenzyme A | mitochondria | - | ACADS or ACADM | -
Beta oxidation of long chain fatty acid | Cervonyl coenzyme A + 10 CoA + 4 FAD + 10 H2O + 10 NAD+ → 11 Acetyl-CoA + 4 FADH2 + 10 H+ + 10 NADH | mitochondria | - | ACADS or ACADM | -
Beta oxidation of long chain fatty acid | Cervonyl coenzyme A + CoA + H2O + NAD+ → Acetyl-CoA + H+ + NADH + Timnodonyl coenzyme A | mitochondria | - | ACADM or ACADS | -
Electron transfer flavoprotein | Electron transfer flavoprotein oxidized + FADH2 → Electron transfer flavoprotein reduced + FAD | mitochondria | - | (ETFB and ETFA) or (ETFB and ETFA) | -
Electron transfer flavoprotein-ubiquinone oxidoreductase | Electron transfer flavoprotein reduced + Ubiquinone-10 → Electron transfer flavoprotein oxidized + Ubiquinol-10 | mitochondria | - | ETFDH | -